New Variant Creutzfeldt-Jakob Disease
Organism: Homo sapiens
Source: DisGeNet, disease

Members (11):
- ALDH1A1, ATF6, CPED1, H4C4, HLA-DQB1, KLRC2, KRT73, MSL3B, PRNP, SRD5A3, TUBB2A